A biosynthetic gene cluster
Organism: Bacillus megaterium (NCBI taxon 1404)
Biosynthetic class: ribosomal, RiPP
Locus: EU014074.1
Annotation: completeness unknown, quality questionable.

Genes, in cluster order
- ABS44966.1 (91 aa, + strand): P91
- ABS44967.1 (293 aa, - strand): P293A
- ABS44968.1 (62 aa, - strand): P62
- ABS44969.1 (85 aa, - strand): P85
- ABS44970.1 (293 aa, - strand): P293B. predicted role: biosynthetic, additional; domains Peptidase_S8
- ABS44971.1 (188 aa, + strand): P188
- ABS44972.1 (73 aa, + strand): P73
- ABS44973.1 (185 aa, + strand): P185

References: PMID 18689470

This cluster makes megacin (MIBiG BGC0000622).

Compounds
- megacin: bioactivity: antibacterial